Rars: innate immunity interactions
Curated in InnateDB. Organism: Mus musculus.

- Eed physically associates with Rars (physical association). coimmunoprecipitation, stem cell, embryo, PMID 24457600